Biosynthetic pathway leading to plant sterols
Sterol Metabolism. Pierre Benveniste. Arabidopsis Book. 2002;1:e0004. PMC3243374, Fig. 2

Biosynthetic pathway leading to plant sterols. From squalene to end pathway sterols.SMT1, SMT2 = sterol-methyltransferases ; FACKEL = Δ8,14-sterol-Δ14-reductase ; STE1/DWARF7/BUL1 = Δ7-sterol-C5(6)-desaturase ; DWARF5 = Δ5,7-sterol-Δ7-reductase ; DWARF1/DIM = Δ5-sterol-Δ24-reductase (isomerase) ; CPI = cyclopropyl sterol isomerase ; CYP51 = obtusifoliol-14α-demethylase.

Candidate Homo sapiens genes, from OCR of the figure and alias matching: CYP51A1
